Reaction: NADH + H+ + 4-Methylcyclohexanone <-> NAD+ + 4-Methylcyclohexanol (SABIO-RK)
MetaNetX Reaction: MNXR172564

Arabidopsis thaliana: With NAD(+) or NADP(+) as acceptor (EC 1.1.1), TRI (Q9ZW16). Source: Substrate flexibility and reaction specificity of tropinone reductase-like short-chain dehydrogenases (PMID 24583623).
  - 4-Methylcyclohexanone + H+ + NADH => NAD+ + 4-Methylcyclohexanol; recombinant; pH 5, 30 °C; Km(4-Methylcyclohexanone) 7.15e-05 ± 7.4e-06 M, concentration(4-Methylcyclohexanone) 1e-05 to 0.005 M, concentration(NADH) 0.0002 M, kcat/Km(4-Methylcyclohexanone) 2800 M^-1 s^-1, kcat 0.2 ± 0.003 s^-1
  - NAD+ + 4-Methylcyclohexanol => NADH + H+ + 4-Methylcyclohexanone; recombinant; pH 9.5, 30 °C; concentration(4-Methylcyclohexanol) 1e-05 to 0.005 M, kcat 0.03 ± 0.0006 s^-1, concentration(NAD+) 0.0002 M, Km(4-Methylcyclohexanol) 6.33e-05 ± 7.8e-06 M, kcat/Km(4-Methylcyclohexanol) 470 M^-1 s^-1